MNXR156179: Efflux of 31-O-Desmethyl,19-Hydroxy,37, 39-Epoxy-tacrolimus into bile

Reaction: H(+) [side 1] + ADP [side 1] + 31-O-Desmethyl,19-Hydroxy,37, 39-Epoxy-tacrolimus [side 2] + phosphate [side 1] = ATP [side 1] + 31-O-Desmethyl,19-Hydroxy,37, 39-Epoxy-tacrolimus [side 1] + H2O [side 1]
Mass and charge balanced. Transport between compartments.

The same reaction in each source database:
- BiGG EPOXTACteb (Efflux of 31-O-Desmethyl,19-Hydroxy,37, 39-Epoxy-tacrolimus into bile): ADP C10H12N5O10P2 [cytosol] + H+ [cytosol] + Phosphate [cytosol] + 31-O-Desmethyl,19-Hydroxy,37, 39-Epoxy-tacrolimus [extracellular] = ATP C10H12N5O13P3 [cytosol] + H2O H2O [cytosol] + 31-O-Desmethyl,19-Hydroxy,37, 39-Epoxy-tacrolimus [cytosol]
- VMH EPOXTACteb: Water [cytosol] + ATP [cytosol] + 31-O-Desmethyl,19-Hydroxy,37, 39-Epoxy-tacrolimus [cytosol] => h [cytosol] + ADP [cytosol] + hydrogenphosphate [cytosol] + 31-O-Desmethyl,19-Hydroxy,37, 39-Epoxy-tacrolimus [extracellular]
